5-hydroxytryptamine receptor 1B (gene HTR1B, UniProt P28222, HMDBP02400, locus 6q13); also called 5-HT-1B, 5-HT-1D-beta, 5-HT1B, S12, Serotonin 1D beta receptor, Serotonin receptor 1B

Organism: Homo sapiens
Type: enzyme
Location: Cell membrane; Multi-pass membrane protein
General function: Involved in G-protein coupled receptor protein signaling pathway
Specific function: This is one of the several different receptors for 5- hydroxytryptamine (serotonin), a biogenic hormone that functions as a neurotransmitter, a hormone, and a mitogen. The activity of this receptor is mediated by G proteins that inhibit adenylate cyclase activity
Domains: 7tm_1 (PF00001)

Associated metabolites:
Venlafaxine; Sumatriptan; Serotonin; Propranolol; N-Desmethyleletriptan (PMID 10193663, 11050304, 11069595, 11513839, 12384251, 11752352); Ziprasidone (PMID 17848919); Cabergoline (PMID 18691132, 10641988); Ropinirole (PMID 18691132); Zolmitriptan (PMID 10844127, 11513839, 11594437, 15096229, 11752352, 10463324, 10563228, 20407761, 9859690, 9399012); Dihydroergotamine (PMID 10455274, 14744615, 1660351, 8622623, 9650800); Pramipexole (PMID 18691132, 10641988); Lisuride (PMID 18691132); Ergotamine (PMID 10188968, 10455274, 11015308, 15224175); Apomorphine (PMID 18691132); Almotriptan (PMID 10193663, 10824628, 11050304, 11069595, 11134654, 11752352); Naratriptan (PMID 12010764, 14725972, 14728705, 9650800, 11752352, 20687618, 10410185, 11152011, 12463278, 16389295); Rizatriptan (PMID 12093318, 12269863, 15056946, 9650800, 11752352, 11487512, 15821444); Pindolol (PMID 10727715, 2512511, 2664084, 3141589, 7944828); Frovatriptan (PMID 11752352, 15311727, 12028320, 9700983, 11735616, 17190530, 11152011, 10883409, 18001261, 18360605, 15342617, 12028322); Pergolide (PMID 18691132, 10641988); Bromocriptine (PMID 18691132, 10641988); Aripiprazole (PMID 17848919); Yohimbine (PMID 10611634, 6136920); Bopindolol (PMID 10727715, 2512511, 2664084, 3141589, 7944828)

Gene Ontology:
Component: membrane part; intrinsic to membrane; integral to membrane; cell part
Process: g-protein coupled receptor protein signaling pathway; cell surface receptor linked signaling pathway; signaling pathway; signaling

References:
PMID 14574404, PMID 15489334, PMID 15014171, PMID 1315531, PMID 1610347, PMID 1348246, PMID 1559993, PMID 1565658, PMID 1351684, PMID 1328844, PMID 8218242, PMID 7802650